Members of one enzyme class:

- arginase. L-arginine + H2O = urea + L-ornithine
- guanidinoacetase. guanidinoacetate + H2O = urea + glycine
- creatinase. creatine + H2O = sarcosine + urea
- allantoicase. allantoate + H2O = (S)-ureidoglycolate + urea
- formimidoylaspartate deiminase. N-formimidoyl-L-aspartate + H2O = N-formyl-L-aspartate + NH4(+)
- arginine deiminase. L-arginine + H2O = L-citrulline + NH4(+)
- guanidinobutyrase. 4-guanidinobutanoate + H2O = urea + 4-aminobutanoate
- formimidoylglutamase. N-formimidoyl-L-glutamate + H2O = formamide + L-glutamate
- allantoate deiminase. allantoate + H2O + 2 H(+) = (S)-2-ureidoglycine + NH4(+) + CO2
- D-arginase. D-arginine + H2O = D-ornithine + urea
- agmatinase. agmatine + H2O = urea + putrescine
- agmatine deiminase. agmatine + H2O = N-carbamoylputrescine + NH4(+)
- formimidoylglutamate deiminase. N-formimidoyl-L-glutamate + H2O = N-formyl-L-glutamate + NH4(+)
- amidinoaspartase. N-amidino-L-aspartate + H2O = urea + L-aspartate
- protein-arginine deiminase. L-arginyl-[protein] + H2O = L-citrullyl-[protein] + NH4(+)
- methylguanidinase. methylguanidine + H2O = urea + methylamine
- guanidinopropionase. 3-guanidinopropanoate + H2O = urea + beta-alanine
- dimethylargininase. N(omega),N(omega)-dimethyl-L-arginine + H2O = dimethylamine + L-citrulline
- Transferred entry: 3.5.1.116 (ureidoglycolate amidohydrolase)
- diguanidinobutanase. 1,4-diguanidinobutane + H2O = agmatine + urea
- Transferred entry: 3.5.1.141 (methylenediurea deaminase)
- proclavaminate amidinohydrolase. amidinoproclavaminate + H2O = proclavaminate + urea
- N-succinylarginine dihydrolase. N(2)-succinyl-L-arginine + 2 H2O + 2 H(+) = N(2)-succinyl-L-ornithine + 2 NH4(+) + CO2
- N(1)-aminopropylagmatine ureohydrolase. N(1)-(3-aminopropyl)agmatine + H2O = urea + spermidine
- N(omega)-hydroxy-L-arginine amidinohydrolase. N(omega)-hydroxy-L-arginine + H2O = hydroxyurea + L-ornithine
- (S)-ureidoglycine aminohydrolase. (S)-2-ureidoglycine + H2O = (S)-ureidoglycolate + NH4(+)
- arginine dihydrolase. L-arginine + 2 H2O + 2 H(+) = L-ornithine + 2 NH4(+) + CO2

These make up enzyme class EC 3.5.3.-: Hydrolases > Acting on carbon-nitrogen bonds, other than peptide bonds > In linear amidines.
